MNXR176880: RXN-5403.c

Reaction: (2R)-2-hydroxy-2-(indol-3-yl)acetaldehyde = indole-3-glyoxal
Not balanced or not checked.
Compounds:
- (2R)-2-hydroxy-2-(indol-3-yl)acetaldehyde (MNXM2936; metacycM:3-INDOLYLGLYCOLALDEHYDE), C10H9NO2, charge 0, SMILES O=C[C@H](O)C1=CNC2=C1C=CC=C2
- indole-3-glyoxal (MNXM8734; chebi:133418), C10H7NO2, charge 0, SMILES O=CC(=O)C1=CNC2=CC=CC=C21

The same reaction in each source database:
- ModelSEED rxn24071 (RXN-5403.c): 3-Indoleglycolaldehyde = 2 H+ + 3-indoleglyoxal
